RHEA:43692: [pyruvate, phosphate dikinase] kinase

Enzyme classification: EC 2.7.11.32, [pyruvate, phosphate dikinase] kinase
Equation: N(tele)-phospho-L-histidyl/L-threonyl-[pyruvate, phosphate dikinase] + ADP = N(tele)-phospho-L-histidyl/O-phospho-L-threonyl-[pyruvate, phosphate dikinase] + AMP + H(+)
Left side:
- N(tele)-phospho-L-histidyl/L-threonyl-[pyruvate, phosphate dikinase]: GENERIC:10650; reactive part L-threonine residue (CHEBI:30013); reactive part N(tele)-phospho-L-histidine residue (CHEBI:83586)
- ADP [ADP(3−)]: CHEBI:456216; formula C10H12N5O10P2, charge -3; SMILES Nc1ncnc2c1ncn2[C@@H]1O[C@H](COP(=O)([O-])OP(=O)([O-])[O-])[C@@H](O)[C@H]1O
Right side:
- N(tele)-phospho-L-histidyl/O-phospho-L-threonyl-[pyruvate, phosphate dikinase]: GENERIC:10651; reactive part O-phospho-L-threonine residue (CHEBI:61977); reactive part N(tele)-phospho-L-histidine residue (CHEBI:83586)
- AMP [adenosine 5'-monophosphate(2−)]: CHEBI:456215; formula C10H12N5O7P, charge -2; SMILES Nc1ncnc2c1ncn2[C@@H]1O[C@H](COP(=O)([O-])[O-])[C@@H](O)[C@H]1O
- H(+) [hydron]: CHEBI:15378; formula H, charge 1; SMILES [H+]
Reaction SMILES (left to right): *N[C@H](C(*)=O)[C@@H](C)O.*N[C@@H](CC1=CN(P(=O)([O-])[O-])C=N1)C(*)=O.NC1=NC=NC2=C1N=CN2[C@@H]1O[C@H](COP(=O)([O-])OP(=O)([O-])[O-])[C@@H](O)[C@H]1O>>*N[C@H](C(*)=O)[C@@H](C)OP(=O)([O-])[O-].*N[C@@H](CC1=CN(P(=O)([O-])[O-])C=N1)C(*)=O.NC1=NC=NC2=C1N=CN2[C@@H]1O[C@H](COP(=O)([O-])[O-])[C@@H](O)[C@H]1O.[H+]
Status: approved, chemically balanced.
Cross-references: MetaCyc RXN-13757

Enzymes curated in Swiss-Prot (198 proteins, 186 organisms):
- Arabidopsis thaliana (Mouse-ear cress): RP1, Pyruvate, phosphate dikinase regulatory protein 1, chloroplastic (O49562; experimental; PMID:21883547); RP2, Pyruvate, phosphate dikinase regulatory protein 2 (Q9MAC9; experimental; PMID:21414960, PMID:21883547)
- Zea mays (Maize): PDRP1, Pyruvate, phosphate dikinase regulatory protein, chloroplastic (Q195N6; experimental; PMID:21414960, PMID:2983615)
- Acidiphilium cryptum (strain JF-5): Acry_2476, Putative pyruvate, phosphate dikinase regulatory protein (A5G1D6; by sequence model)
- Afipia carboxidovorans (strain ATCC 49405 / DSM 1227 / KCTC 32145 / OM5) (Oligotropha carboxidovorans): OCA5_c01460, Putative pyruvate, phosphate dikinase regulatory protein (B6JAK6; by sequence model)
- Agrobacterium fabrum (strain C58 / ATCC 33970) (Agrobacterium tumefaciens (strain C58)): Atu0001, Putative pyruvate, phosphate dikinase regulatory protein (Q8UJC7; by sequence model)
- Alkaliphilus metalliredigens (strain QYMF): Amet_3020, Putative pyruvate, phosphate dikinase regulatory protein (A6TSJ2; by sequence model)
- Alkaliphilus oremlandii (strain OhILAs) (Clostridium oremlandii (strain OhILAs)): Clos_1257, Putative pyruvate, phosphate dikinase regulatory protein (A8MG75; by sequence model)
- Anaplasma marginale (strain Florida): AMF_235, Putative pyruvate, phosphate dikinase regulatory protein (B9KHZ9; by sequence model)
- Anaplasma marginale (strain St. Maries): AM316, Putative pyruvate, phosphate dikinase regulatory protein (Q5PBC5; by sequence model)
- Anaplasma phagocytophilum (strain HZ): APH_0961, Putative pyruvate, phosphate dikinase regulatory protein (Q2GJC2; by sequence model)
- Bacillus anthracis: BA_4520, Putative pyruvate, phosphate dikinase regulatory protein (Q81LU1; by sequence model)
- Bacillus anthracis (strain A0248): BAA_4540, Putative pyruvate, phosphate dikinase regulatory protein (C3P8K2; by sequence model)
- Bacillus anthracis (strain CDC 684 / NRRL 3495): BAMEG_4558, Putative pyruvate, phosphate dikinase regulatory protein (C3LKX5; by sequence model)
- Bacillus cereus (strain 03BB102): BCA_4407, Putative pyruvate, phosphate dikinase regulatory protein (C1ESJ0; by sequence model)
- Bacillus cereus (strain AH187): BCAH187_A4429, Putative pyruvate, phosphate dikinase regulatory protein (B7HPJ5; by sequence model)
- Bacillus cereus (strain AH820): BCAH820_4318, Putative pyruvate, phosphate dikinase regulatory protein (B7JN21; by sequence model)
- Bacillus cereus (strain ATCC 10987 / NRS 248): BCE_4376, Putative pyruvate, phosphate dikinase regulatory protein (Q730P0; by sequence model)
- Bacillus cereus (strain ATCC 14579 / DSM 31 / CCUG 7414 / JCM 2152 / NBRC 15305 / NCIMB 9373 / NCTC 2599 / NRRL B-3711): BC_4293, Putative pyruvate, phosphate dikinase regulatory protein (Q812T2; by sequence model)
- Bacillus cereus (strain B4264): BCB4264_A4413, Putative pyruvate, phosphate dikinase regulatory protein (B7HCS0; by sequence model)
- Bacillus cereus (strain G9842): BCG9842_B0823, Putative pyruvate, phosphate dikinase regulatory protein (B7IYE7; by sequence model)
- Bacillus cereus (strain ZK / E33L): BCE33L4044, Putative pyruvate, phosphate dikinase regulatory protein (Q634P4; by sequence model)
- Bacillus cytotoxicus (strain DSM 22905 / CIP 110041 / 391-98 / NVH 391-98): Bcer98_3022, Putative pyruvate, phosphate dikinase regulatory protein (A7GSZ1; by sequence model)
- Bacillus licheniformis (strain ATCC 14580 / DSM 13 / JCM 2505 / CCUG 7422 / NBRC 12200 / NCIMB 9375 / NCTC 10341 / NRRL NRS-1264 / Gibson 46): BLi02715, Putative pyruvate, phosphate dikinase regulatory protein (Q65H78; by sequence model)
- Bacillus mycoides (strain KBAB4) (Bacillus weihenstephanensis): BcerKBAB4_4147, Putative pyruvate, phosphate dikinase regulatory protein (A9VHS3; by sequence model)
- Bacillus subtilis (strain 168): yqfL, Putative pyruvate, phosphate dikinase regulatory protein (P54470; by sequence model)
- Bacillus thuringiensis (strain Al Hakam): BALH_3887, Putative pyruvate, phosphate dikinase regulatory protein (A0RIR7; by sequence model)
- Bacillus thuringiensis subsp. konkukian (strain 97-27): BT9727_4034, Putative pyruvate, phosphate dikinase regulatory protein (Q6HDM4; by sequence model)
- Bacillus velezensis (strain DSM 23117 / BGSC 10A6 / LMG 26770 / FZB42) (Bacillus amyloliquefaciens subsp. plantarum): RBAM_023540, Putative pyruvate, phosphate dikinase regulatory protein (A7Z6T8; by sequence model)
- Bartonella bacilliformis (strain ATCC 35685 / KC583 / Herrer 020/F12,63): BARBAKC583_0008, Putative pyruvate, phosphate dikinase regulatory protein (A1UQU4; by sequence model)
- Bartonella henselae (strain ATCC 49882 / DSM 28221 / CCUG 30454 / Houston 1) (Rochalimaea henselae): BH00010, Putative pyruvate, phosphate dikinase regulatory protein (Q6G5B1; by sequence model)
- Bartonella quintana (strain Toulouse) (Rochalimaea quintana): BQ00010, Putative pyruvate, phosphate dikinase regulatory protein (Q6G1B4; by sequence model)
- Bartonella tribocorum (strain DSM 28219 / CCUG 45778 / CIP 105476 / IBS 506): BT_0001, Putative pyruvate, phosphate dikinase regulatory protein (A9IKX8; by sequence model)
- Bdellovibrio bacteriovorus (strain ATCC 15356 / DSM 50701 / NCIMB 9529 / HD100): Bd1093, Putative pyruvate, phosphate dikinase regulatory protein (Q6MNY2; by sequence model)
- Bradyrhizobium diazoefficiens (strain JCM 10833 / BCRC 13528 / IAM 13628 / NBRC 14792 / USDA 110): blr0637, Putative pyruvate, phosphate dikinase regulatory protein (Q89WP1; by sequence model)
- Bradyrhizobium sp. (strain BTAi1 / ATCC BAA-1182): BBta_0161, Putative pyruvate, phosphate dikinase regulatory protein (A5E8G4; by sequence model)
- Bradyrhizobium sp. (strain ORS 278): BRADO0199, Putative pyruvate, phosphate dikinase regulatory protein (A4YJT8; by sequence model)
- Brucella abortus (strain 2308): BAB1_2068, Putative pyruvate, phosphate dikinase regulatory protein (Q2YR06; by sequence model)
- Brucella abortus biovar 1 (strain 9-941): BruAb1_2042, Putative pyruvate, phosphate dikinase regulatory protein (Q57AJ1; by sequence model)
- Brucella anthropi (strain ATCC 49188 / DSM 6882 / CCUG 24695 / JCM 21032 / LMG 3331 / NBRC 15819 / NCTC 12168 / Alc 37) (Ochrobactrum anthropi): Oant_0853, Putative pyruvate, phosphate dikinase regulatory protein (A6WX71; by sequence model)
- Brucella canis (strain ATCC 23365 / NCTC 10854 / RM-666): BCAN_A2113, Putative pyruvate, phosphate dikinase regulatory protein (A9M9F0; by sequence model)
- Brucella melitensis biotype 1 (strain ATCC 23456 / CCUG 17765 / NCTC 10094 / 16M): BMEI2060, Putative pyruvate, phosphate dikinase regulatory protein (P67193; by sequence model)
- Brucella melitensis biotype 2 (strain ATCC 23457): BMEA_A2129, Putative pyruvate, phosphate dikinase regulatory protein (C0RFV5; by sequence model)
- Brucella ovis (strain ATCC 25840 / 63/290 / NCTC 10512): BOV_1987, Putative pyruvate, phosphate dikinase regulatory protein (A5VT25; by sequence model)
- Brucella suis biovar 1 (strain 1330): BS1330_I2061, Putative pyruvate, phosphate dikinase regulatory protein (P67194; by sequence model)
- Caldanaerobacter subterraneus subsp. tengcongensis (strain DSM 15242 / JCM 11007 / NBRC 100824 / MB4) (Thermoanaerobacter tengcongensis): TTE0980, Putative pyruvate, phosphate dikinase regulatory protein (Q8RB44; by sequence model)
- Carboxydothermus hydrogenoformans (strain ATCC BAA-161 / DSM 6008 / Z-2901): CHY_0442, Putative pyruvate, phosphate dikinase regulatory protein (Q3AEY1; by sequence model)
- Caulobacter vibrioides (strain ATCC 19089 / CIP 103742 / CB 15) (Caulobacter crescentus): CC_0001, Putative pyruvate, phosphate dikinase regulatory protein (Q9AC59; by sequence model)
- Chelativorans sp. (strain BNC1): Meso_3478, Putative pyruvate, phosphate dikinase regulatory protein (Q11CM6; by sequence model)
- Chloroflexus aurantiacus (strain ATCC 29364 / DSM 637 / Y-400-fl): Chy400_3210, Putative pyruvate, phosphate dikinase regulatory protein (B9LB15; by sequence model)
- Chloroflexus aurantiacus (strain ATCC 29366 / DSM 635 / J-10-fl): Caur_2965, Putative pyruvate, phosphate dikinase regulatory protein (A9WG10; by sequence model)
- Citrifermentans bemidjiense (strain ATCC BAA-1014 / DSM 16622 / JCM 12645 / Bem) (Geobacter bemidjiensis): Gbem_0242, Putative pyruvate, phosphate dikinase regulatory protein (B5E9X5; by sequence model)
- Clostridioides difficile (strain 630) (Peptoclostridium difficile): CD630_24110, Putative pyruvate, phosphate dikinase regulatory protein (Q181Z6; by sequence model)
- Clostridium beijerinckii (strain ATCC 51743 / NCIMB 8052) (Clostridium acetobutylicum): Cbei_4901, Putative pyruvate, phosphate dikinase regulatory protein (A6M327; by sequence model)
- Clostridium botulinum (strain 657 / Type Ba4): CLJ_B3950, Putative pyruvate, phosphate dikinase regulatory protein (C3KWG3; by sequence model)
- Clostridium botulinum (strain ATCC 19397 / Type A): CLB_3704, Putative pyruvate, phosphate dikinase regulatory protein (A7FZF4; by sequence model)
- Clostridium botulinum (strain Alaska E43 / Type E3): CLH_3298, Putative pyruvate, phosphate dikinase regulatory protein (B2V110; by sequence model)
- Clostridium botulinum (strain Eklund 17B / Type B): CLL_A3504, Putative pyruvate, phosphate dikinase regulatory protein (B2TR90; by sequence model)
- Clostridium botulinum (strain Hall / ATCC 3502 / NCTC 13319 / Type A): CBO3611, Putative pyruvate, phosphate dikinase regulatory protein (A5I7Y4; by sequence model)
- Clostridium botulinum (strain Kyoto / Type A2): CLM_4116, Putative pyruvate, phosphate dikinase regulatory protein (C1FNL3; by sequence model)
- Clostridium botulinum (strain Langeland / NCTC 10281 / Type F): CLI_3856, Putative pyruvate, phosphate dikinase regulatory protein (A7GJK7; by sequence model)
- Clostridium botulinum (strain Loch Maree / Type A3): CLK_3095, Putative pyruvate, phosphate dikinase regulatory protein (B1KU80; by sequence model)
- Clostridium botulinum (strain Okra / Type B1): CLD_0863, Putative pyruvate, phosphate dikinase regulatory protein (B1IHN7; by sequence model)
- Clostridium perfringens (strain 13 / Type A): CPE2242, Putative pyruvate, phosphate dikinase regulatory protein (Q8XI79; by sequence model)
- Clostridium perfringens (strain SM101 / Type A): CPR_0076, Putative pyruvate, phosphate dikinase regulatory protein (Q0SWW1; by sequence model)
- Clostridium tetani (strain Massachusetts / E88): CTC_00122, Putative pyruvate, phosphate dikinase regulatory protein (Q899P8; by sequence model)
- Cutibacterium acnes (strain DSM 16379 / KPA171202) (Propionibacterium acnes): PPA2049, Putative pyruvate, phosphate dikinase regulatory protein (Q6A651; by sequence model)
- Desulfitobacterium hafniense (strain DSM 10664 / DCB-2): Dhaf_4252, Putative pyruvate, phosphate dikinase regulatory protein (B8FUI8; by sequence model)
- Desulfitobacterium hafniense (strain Y51): DSY3081, Putative pyruvate, phosphate dikinase regulatory protein (Q24SX2; by sequence model)
- Desulfotalea psychrophila (strain LSv54 / DSM 12343): DP1369, Putative pyruvate, phosphate dikinase regulatory protein (Q6ANH6; by sequence model)
- Ehrlichia canis (strain Jake): Ecaj_0207, Putative pyruvate, phosphate dikinase regulatory protein (Q3YSP8; by sequence model)
- Ehrlichia chaffeensis (strain ATCC CRL-10679 / Arkansas): ECH_0895, Putative pyruvate, phosphate dikinase regulatory protein (Q2GFU3; by sequence model)
- Ehrlichia ruminantium (strain Gardel): ERGA_CDS_02020, Putative pyruvate, phosphate dikinase regulatory protein (Q5FFG2; by sequence model)
- Ehrlichia ruminantium (strain Welgevonden): Erum2050, Putative pyruvate, phosphate dikinase regulatory protein (Q5HBX0; by sequence model)
- Ehrlichia sennetsu (strain ATCC VR-367 / Miyayama) (Neorickettsia sennetsu): NSE_0324, Putative pyruvate, phosphate dikinase regulatory protein (Q2GE82; by sequence model)
- Enterococcus faecalis (strain ATCC 700802 / V583): EF_2419, Putative pyruvate, phosphate dikinase regulatory protein 2 (Q831T1; by sequence model); EF_1026, Putative pyruvate, phosphate dikinase regulatory protein 1 (Q836T1; by sequence model)
- Erythrobacter litoralis (strain HTCC2594): ELI_13000, Putative pyruvate, phosphate dikinase regulatory protein (Q2N6J9; by sequence model)
- Geobacillus kaustophilus (strain HTA426): GK2484, Putative pyruvate, phosphate dikinase regulatory protein (Q5KX17; by sequence model)
- Geobacillus sp. (strain WCH70): GWCH70_2417, Putative pyruvate, phosphate dikinase regulatory protein (C5D4S1; by sequence model)
- Geobacillus thermodenitrificans (strain NG80-2): GTNG_2421, Putative pyruvate, phosphate dikinase regulatory protein (A4IR12; by sequence model)
- Geobacter metallireducens (strain ATCC 53774 / DSM 7210 / GS-15): Gmet_3384, Putative pyruvate, phosphate dikinase regulatory protein (Q39Q78; by sequence model)
- Geobacter sp. (strain M21): GM21_0226, Putative pyruvate, phosphate dikinase regulatory protein (C6DY36; by sequence model)
- Geobacter sulfurreducens (strain ATCC 51573 / DSM 12127 / PCA): GSU0450, Putative pyruvate, phosphate dikinase regulatory protein (Q74G02; by sequence model)
- Geotalea daltonii (strain DSM 22248 / JCM 15807 / FRC-32) (Geobacter daltonii): Geob_0410, Putative pyruvate, phosphate dikinase regulatory protein (B9LZ47; by sequence model)
- Geotalea uraniireducens (strain Rf4) (Geobacter uraniireducens): Gura_4292, Putative pyruvate, phosphate dikinase regulatory protein (A5G9G7; by sequence model)
- Gillisella ampelina (strain ATCC BAA-846 / DSM 112012 / S4) (Agrobacterium vitis): Avi_0001, Putative pyruvate, phosphate dikinase regulatory protein (B9JXT9; by sequence model)
- Granulibacter bethesdensis (strain ATCC BAA-1260 / CGDNIH1): GbCGDNIH1_0003, Putative pyruvate, phosphate dikinase regulatory protein (Q0BWA1; by sequence model)
- Halalkalibacterium halodurans (strain ATCC BAA-125 / DSM 18197 / FERM 7344 / JCM 9153 / C-125) (Bacillus halodurans): BH1373, Putative pyruvate, phosphate dikinase regulatory protein (Q9KD46; by sequence model)
- Halothermothrix orenii (strain H 168 / OCM 544 / DSM 9562): Hore_12430, Putative pyruvate, phosphate dikinase regulatory protein (B8CXH4; by sequence model)
- Hyphomonas neptunium (strain ATCC 15444): HNE_0001, Putative pyruvate, phosphate dikinase regulatory protein (Q0C6A8; by sequence model)
- Lacticaseibacillus casei (strain BL23) (Lactobacillus casei): LCABL_17380, Putative pyruvate, phosphate dikinase regulatory protein (B3WEL8; by sequence model)
- Lacticaseibacillus paracasei (strain ATCC 334 / BCRC 17002 / CCUG 31169 / CIP 107868 / KCTC 3260 / NRRL B-441) (Lactobacillus paracasei): LSEI_1522, Putative pyruvate, phosphate dikinase regulatory protein (Q038S5; by sequence model)
- Lactiplantibacillus plantarum (strain ATCC BAA-793 / NCIMB 8826 / WCFS1) (Lactobacillus plantarum): lp_1974, Putative pyruvate, phosphate dikinase regulatory protein (Q88VR4; by sequence model)
- Lactobacillus acidophilus (strain ATCC 700396 / NCK56 / N2 / NCFM): LBA1206, Putative pyruvate, phosphate dikinase regulatory protein (Q5FJT2; by sequence model)
- Lactobacillus delbrueckii subsp. bulgaricus (strain ATCC 11842 / DSM 20081 / BCRC 10696 / JCM 1002 / NBRC 13953 / NCIMB 11778 / NCTC 12712 / WDCM 00102 / Lb 14): Ldb1256, Putative pyruvate, phosphate dikinase regulatory protein (Q1G9W1; by sequence model)
- Lactobacillus delbrueckii subsp. bulgaricus (strain ATCC BAA-365 / Lb-18): LBUL_1174, Putative pyruvate, phosphate dikinase regulatory protein (Q04A15; by sequence model)
- Lactobacillus gasseri (strain ATCC 33323 / DSM 20243 / BCRC 14619 / CIP 102991 / JCM 1131 / KCTC 3163 / NCIMB 11718 / NCTC 13722 / AM63): LGAS_1123, Putative pyruvate, phosphate dikinase regulatory protein (Q042X7; by sequence model)
- Lactobacillus helveticus (strain DPC 4571): lhv_1306, Putative pyruvate, phosphate dikinase regulatory protein (A8YVN2; by sequence model)
- Lactobacillus johnsonii (strain CNCM I-12250 / La1 / NCC 533): LJ_1326, Putative pyruvate, phosphate dikinase regulatory protein (Q74IY4; by sequence model)
- Latilactobacillus sakei subsp. sakei (strain 23K) (Lactobacillus sakei subsp. sakei): LCA_1143, Putative pyruvate, phosphate dikinase regulatory protein 2 (Q38WI8; by sequence model); LCA_0872, Putative pyruvate, phosphate dikinase regulatory protein 1 (Q38XA8; by sequence model)
- Levilactobacillus brevis (strain ATCC 367 / BCRC 12310 / CIP 105137 / JCM 1170 / LMG 11437 / NCIMB 947 / NCTC 947) (Lactobacillus brevis): LVIS_0743, Putative pyruvate, phosphate dikinase regulatory protein (Q03SD6; by sequence model)
- Ligilactobacillus salivarius (strain UCC118) (Lactobacillus salivarius): LSL_0699, Putative pyruvate, phosphate dikinase regulatory protein (Q1WU26; by sequence model)
- Listeria innocua serovar 6a (strain ATCC BAA-680 / CLIP 11262): lin1494, Putative pyruvate, phosphate dikinase regulatory protein 1 (P67196; by sequence model); lin1980, Putative pyruvate, phosphate dikinase regulatory protein 2 (Q92AE2; by sequence model)
- Listeria monocytogenes serotype 4b (strain F2365): LMOf2365_1895, Putative pyruvate, phosphate dikinase regulatory protein 2 (Q71YF0; by sequence model); LMOf2365_1476, Putative pyruvate, phosphate dikinase regulatory protein 1 (Q71ZL3; by sequence model)
- Listeria monocytogenes serovar 1/2a (strain ATCC BAA-679 / EGD-e): lmo1457, Putative pyruvate, phosphate dikinase regulatory protein 1 (P67195; by sequence model); lmo1866, Putative pyruvate, phosphate dikinase regulatory protein 2 (Q8Y634; by sequence model)
- Listeria welshimeri serovar 6b (strain ATCC 35897 / DSM 20650 / CCUG 15529 / CIP 8149 / NCTC 11857 / SLCC 5334 / V8): lwe1472, Putative pyruvate, phosphate dikinase regulatory protein 1 (A0AIQ8; by sequence model); lwe1885, Putative pyruvate, phosphate dikinase regulatory protein 2 (A0AJX1; by sequence model)
- Lysinibacillus sphaericus (strain C3-41): Bsph_3704, Putative pyruvate, phosphate dikinase regulatory protein (B1HTI4; by sequence model)
- Maricaulis maris (strain MCS10) (Caulobacter maris): Mmar10_2974, Putative pyruvate, phosphate dikinase regulatory protein (Q0AKD8; by sequence model)
- Mesorhizobium japonicum (strain LMG 29417 / CECT 9101 / MAFF 303099) (Mesorhizobium loti (strain MAFF 303099)): mlr4488, Putative pyruvate, phosphate dikinase regulatory protein (Q98DY5; by sequence model)
- Moorella thermoacetica (strain ATCC 39073 / JCM 9320): Moth_0606, Putative pyruvate, phosphate dikinase regulatory protein (Q2RKV3; by sequence model)
- Nitrobacter hamburgensis (strain DSM 10229 / NCIMB 13809 / X14): Nham_0112, Putative pyruvate, phosphate dikinase regulatory protein (Q1QRY4; by sequence model)
- Nitrobacter winogradskyi (strain ATCC 25391 / DSM 10237 / CIP 104748 / NCIMB 11846 / Nb-255): Nwi_0102, Putative pyruvate, phosphate dikinase regulatory protein (Q3SWH1; by sequence model)
- Novosphingobium aromaticivorans (strain ATCC 700278 / DSM 12444 / CCUG 56034 / CIP 105152 / NBRC 16084 / F199): Saro_0117, Putative pyruvate, phosphate dikinase regulatory protein (Q2GC57; by sequence model)
- Oceanobacillus iheyensis (strain DSM 14371 / CIP 107618 / JCM 11309 / KCTC 3954 / HTE831): OB1946, Putative pyruvate, phosphate dikinase regulatory protein (Q8EPY4; by sequence model)
- Oryza sativa subsp. indica (Rice): PDRP1, Probable pyruvate, phosphate dikinase regulatory protein, chloroplastic (A2YM35)
- Oryza sativa subsp. japonica (Rice): PDRP1, Probable pyruvate, phosphate dikinase regulatory protein, chloroplastic (Q8GVP6)
- Paramagnetospirillum magneticum (strain ATCC 700264 / AMB-1) (Magnetospirillum magneticum): amb4549, Putative pyruvate, phosphate dikinase regulatory protein (Q2VYH2; by sequence model)
- Pediococcus pentosaceus (strain ATCC 25745 / CCUG 21536 / LMG 10740 / 183-1w): PEPE_1110, Putative pyruvate, phosphate dikinase regulatory protein (Q03F57; by sequence model)
- Pelagibacter ubique (strain HTCC1062): SAR11_0343, Putative pyruvate, phosphate dikinase regulatory protein (Q4FNS3; by sequence model)
- Pelobacter propionicus (strain DSM 2379 / NBRC 103807 / OttBd1): Ppro_2958, Putative pyruvate, phosphate dikinase regulatory protein (A1AT85; by sequence model)
- Rhizobium etli (strain ATCC 51251 / DSM 11541 / JCM 21823 / NBRC 15573 / CFN 42): RHE_CH00001, Putative pyruvate, phosphate dikinase regulatory protein (Q2KEA1; by sequence model)
- Rhizobium etli (strain CIAT 652): RHECIAT_CH0000002, Putative pyruvate, phosphate dikinase regulatory protein (B3PVT2; by sequence model)
- Rhizobium johnstonii (strain DSM 114642 / LMG 32736 / 3841) (Rhizobium leguminosarum bv. viciae): RL0001, Putative pyruvate, phosphate dikinase regulatory protein (Q1MNF6; by sequence model)
- Rhizobium leguminosarum bv. trifolii (strain WSM2304): Rleg2_3935, Putative pyruvate, phosphate dikinase regulatory protein (B5ZV51; by sequence model)
- Rhizobium meliloti (strain 1021) (Ensifer meliloti) (Sinorhizobium meliloti): R00001, Putative pyruvate, phosphate dikinase regulatory protein (Q92TF2; by sequence model)
- Rhizorhabdus wittichii (strain DSM 6014 / CCUG 31198 / JCM 15750 / NBRC 105917 / EY 4224 / RW1) (Sphingomonas wittichii): Swit_2832, Putative pyruvate, phosphate dikinase regulatory protein (A5VA69; by sequence model)
- Rhodopseudomonas palustris (strain ATCC BAA-98 / CGA009): RPA0298, Putative pyruvate, phosphate dikinase regulatory protein (Q6ND11; by sequence model)
- Rhodopseudomonas palustris (strain BisA53): RPE_0380, Putative pyruvate, phosphate dikinase regulatory protein (Q07UP5; by sequence model)
- Rhodopseudomonas palustris (strain BisB18): RPC_0294, Putative pyruvate, phosphate dikinase regulatory protein (Q21CL7; by sequence model)
- Rhodopseudomonas palustris (strain BisB5): RPD_0426, Putative pyruvate, phosphate dikinase regulatory protein (Q13E25; by sequence model)
- Rhodopseudomonas palustris (strain HaA2): RPB_0395, Putative pyruvate, phosphate dikinase regulatory protein (Q2J354; by sequence model)
- Rhodopseudomonas palustris (strain TIE-1): Rpal_0300, Putative pyruvate, phosphate dikinase regulatory protein (B3Q8B1; by sequence model)
- Rhodospirillum rubrum (strain ATCC 11170 / ATH 1.1.1 / DSM 467 / LMG 4362 / NCIMB 8255 / S1): Rru_A3615, Putative pyruvate, phosphate dikinase regulatory protein (Q2RN86; by sequence model)
- Rickettsia africae (strain ESF-5): RAF_ORF0001, Putative pyruvate, phosphate dikinase regulatory protein (C3PM29; by sequence model)
- Rickettsia akari (strain Hartford): A1C_00005, Putative pyruvate, phosphate dikinase regulatory protein (A8GLR3; by sequence model)
- Rickettsia bellii (strain OSU 85-389): A1I_00005, Putative pyruvate, phosphate dikinase regulatory protein (A8GUB7; by sequence model)
- Rickettsia bellii (strain RML369-C): RBE_0001, Putative pyruvate, phosphate dikinase regulatory protein (Q1RKN2; by sequence model)
- Rickettsia canadensis (strain McKiel): A1E_00005, Putative pyruvate, phosphate dikinase regulatory protein (A8EX71; by sequence model)
- Rickettsia conorii (strain ATCC VR-613 / Malish 7): RC0001, Putative pyruvate, phosphate dikinase regulatory protein (Q92JR6; by sequence model)
- Rickettsia felis (strain ATCC VR-1525 / URRWXCal2) (Rickettsia azadi): RF_0001, Putative pyruvate, phosphate dikinase regulatory protein (Q4UNK5; by sequence model)
- Rickettsia massiliae (strain Mtu5): RMA_0001, Putative pyruvate, phosphate dikinase regulatory protein (A8F0B8; by sequence model)
- Rickettsia peacockii (strain Rustic): RPR_00005, Putative pyruvate, phosphate dikinase regulatory protein (C4K0B5; by sequence model)
- Rickettsia prowazekii (strain Madrid E): RP001, Putative pyruvate, phosphate dikinase regulatory protein (Q9ZEE1; by sequence model)
- Rickettsia rickettsii (strain Iowa): RrIowa_0001, Putative pyruvate, phosphate dikinase regulatory protein (B0BVQ7; by sequence model)
- Rickettsia rickettsii (strain Sheila Smith): A1G_00005, Putative pyruvate, phosphate dikinase regulatory protein (A8GQC2; by sequence model)
- Rickettsia typhi (strain ATCC VR-144 / Wilmington): RT0001, Putative pyruvate, phosphate dikinase regulatory protein (Q68Y01; by sequence model)
- Shouchella clausii (strain KSM-K16) (Alkalihalobacillus clausii): ABC1687, Putative pyruvate, phosphate dikinase regulatory protein (Q5WHD3; by sequence model)
- Sinorhizobium fredii (strain NBRC 101917 / NGR234): NGR_c33500, Putative pyruvate, phosphate dikinase regulatory protein (C3MB71; by sequence model)
- Sinorhizobium medicae (strain WSM419) (Ensifer medicae): Smed_3209, Putative pyruvate, phosphate dikinase regulatory protein (A6UEF3; by sequence model)
- Sorangium cellulosum (strain So ce56) (Polyangium cellulosum (strain So ce56)): sce5851, Putative pyruvate, phosphate dikinase regulatory protein (A9G8M9; by sequence model)
- Sphingopyxis alaskensis (strain DSM 13593 / LMG 18877 / RB2256) (Sphingomonas alaskensis): Sala_2842, Putative pyruvate, phosphate dikinase regulatory protein (Q1GP75; by sequence model)
- Staphylococcus aureus: Putative pyruvate, phosphate dikinase regulatory protein (O05337; by sequence model)
- Staphylococcus aureus (strain COL): SACOL1620, Putative pyruvate, phosphate dikinase regulatory protein (Q5HFJ7; by sequence model)
- Staphylococcus aureus (strain JH1): SaurJH1_1655, Putative pyruvate, phosphate dikinase regulatory protein (A6U235; by sequence model)
- Staphylococcus aureus (strain JH9): SaurJH9_1621, Putative pyruvate, phosphate dikinase regulatory protein (A5IT91; by sequence model)
- Staphylococcus aureus (strain MRSA252): SAR1640, Putative pyruvate, phosphate dikinase regulatory protein (Q6GGD6; by sequence model)
- Staphylococcus aureus (strain MSSA476): SAS1501, Putative pyruvate, phosphate dikinase regulatory protein (Q6G903; by sequence model)
- Staphylococcus aureus (strain MW2): MW1515, Putative pyruvate, phosphate dikinase regulatory protein (P67201; by sequence model)
- Staphylococcus aureus (strain Mu3 / ATCC 700698): SAHV_1550, Putative pyruvate, phosphate dikinase regulatory protein (A7X2W0; by sequence model)
- Staphylococcus aureus (strain Mu50 / ATCC 700699): SAV1563, Putative pyruvate, phosphate dikinase regulatory protein (P67199; by sequence model)
- Staphylococcus aureus (strain N315): SA1392, Putative pyruvate, phosphate dikinase regulatory protein (P67200; by sequence model)
- Staphylococcus aureus (strain NCTC 8325 / PS 47): SAOUHSC_01664, Putative pyruvate, phosphate dikinase regulatory protein (Q2FY10; by sequence model)
- Staphylococcus aureus (strain Newman): NWMN_1466, Putative pyruvate, phosphate dikinase regulatory protein (A6QHA6; by sequence model)
- Staphylococcus aureus (strain USA300 / TCH1516): USA300HOU_1565, Putative pyruvate, phosphate dikinase regulatory protein (A8Z4A3; by sequence model)
- Staphylococcus aureus (strain USA300): SAUSA300_1523, Putative pyruvate, phosphate dikinase regulatory protein (Q2FGG0; by sequence model)
- Staphylococcus aureus (strain bovine RF122 / ET3-1): SAB1435c, Putative pyruvate, phosphate dikinase regulatory protein (Q2YT16; by sequence model)
- Staphylococcus carnosus (strain TM300): Sca_1185, Putative pyruvate, phosphate dikinase regulatory protein (B9DNM2; by sequence model)
- Staphylococcus epidermidis (strain ATCC 12228 / FDA PCI 1200): SE_2159, Putative pyruvate, phosphate dikinase regulatory protein 2 (Q8CR12; by sequence model); SE_1250, Putative pyruvate, phosphate dikinase regulatory protein 1 (Q8CSD7; by sequence model)
- Staphylococcus epidermidis (strain ATCC 35984 / DSM 28319 / BCRC 17069 / CCUG 31568 / BM 3577 / RP62A): SERP2169, Putative pyruvate, phosphate dikinase regulatory protein 2 (Q5HL18; by sequence model); SERP1129, Putative pyruvate, phosphate dikinase regulatory protein 1 (Q5HNY5; by sequence model)
- Staphylococcus haemolyticus (strain JCSC1435): SH1353, Putative pyruvate, phosphate dikinase regulatory protein 2 (Q4L6R3; by sequence model); SH0442, Putative pyruvate, phosphate dikinase regulatory protein 1 (Q4L9C4; by sequence model)
- Staphylococcus saprophyticus subsp. saprophyticus (strain ATCC 15305 / DSM 20229 / NCIMB 8711 / NCTC 7292 / S-41): SSP1193, Putative pyruvate, phosphate dikinase regulatory protein 2 (Q49Y06; by sequence model); SSP0181, Putative pyruvate, phosphate dikinase regulatory protein 1 (Q4A0R6; by sequence model)
- Streptococcus agalactiae serotype III (strain NEM316): gbs1715, Putative pyruvate, phosphate dikinase regulatory protein (Q8E3P1; by sequence model)
- Streptococcus agalactiae serotype Ia (strain ATCC 27591 / A909 / CDC SS700): SAK_1683, Putative pyruvate, phosphate dikinase regulatory protein (Q3JZL8; by sequence model)
- Streptococcus agalactiae serotype V (strain ATCC BAA-611 / 2603 V/R): SAG1671, Putative pyruvate, phosphate dikinase regulatory protein (Q8DY22; by sequence model)
- Streptococcus gordonii (strain Challis / ATCC 35105 / BCRC 15272 / CH1 / DL1 / V288): SGO_0812, Putative pyruvate, phosphate dikinase regulatory protein (A8AWF1; by sequence model)
- Streptococcus sanguinis (strain SK36): SSA_1055, Putative pyruvate, phosphate dikinase regulatory protein (A3CMR4; by sequence model)
- Streptococcus uberis (strain ATCC BAA-854 / 0140J): SUB1520, Putative pyruvate, phosphate dikinase regulatory protein (B9DVG9; by sequence model)
- Symbiobacterium thermophilum (strain DSM 24528 / JCM 14929 / IAM 14863 / T): STH585, Putative pyruvate, phosphate dikinase regulatory protein (Q67RX3; by sequence model)
- Syntrophomonas wolfei subsp. wolfei (strain DSM 2245B / Goettingen): Swol_1513, Putative pyruvate, phosphate dikinase regulatory protein 2 (Q0AWT8; by sequence model); Swol_0347, Putative pyruvate, phosphate dikinase regulatory protein 1 (Q0B016; by sequence model)
- Syntrophotalea carbinolica (strain DSM 2380 / NBRC 103641 / GraBd1) (Pelobacter carbinolicus): Pcar_2438, Putative pyruvate, phosphate dikinase regulatory protein (Q3A1T0; by sequence model)
- Thermoanaerobacter pseudethanolicus (strain ATCC 33223 / 39E) (Clostridium thermohydrosulfuricum): Teth39_1359, Putative pyruvate, phosphate dikinase regulatory protein (B0KA48; by sequence model)
- Thermoanaerobacter sp. (strain X514): Teth514_1350, Putative pyruvate, phosphate dikinase regulatory protein (B0K714; by sequence model)
- Trichlorobacter lovleyi (strain ATCC BAA-1151 / DSM 17278 / SZ) (Geobacter lovleyi): Glov_0997, Putative pyruvate, phosphate dikinase regulatory protein (B3E5Z6; by sequence model)
- Wolbachia pipientis subsp. Culex pipiens (strain wPip): WP0486, Putative pyruvate, phosphate dikinase regulatory protein (B3CPU1; by sequence model)
- Wolbachia pipientis wMel: WD_0341, Putative pyruvate, phosphate dikinase regulatory protein (Q73I41; by sequence model)
- Wolbachia sp. subsp. Brugia malayi (strain TRS): Wbm0633, Putative pyruvate, phosphate dikinase regulatory protein (Q5GS03; by sequence model)
- Wolbachia sp. subsp. Drosophila simulans (strain wRi): WRi_004470, Putative pyruvate, phosphate dikinase regulatory protein (C0R2U3; by sequence model)

Literature: PMID:21883547, PMID:24710069
